Reaction: (1,4-beta-D-Mannuronate)n-1 + D-mannuronate = (1,4-beta-D-Mannuronate)n
Not balanced or not checked.
Compounds:
- (1,4-beta-D-Mannuronate)n-1 (MNXM1100198; sabiorkM:31118)
- D-mannuronate (MNXM726851; chebi:30624), C6H9O7, charge -1, SMILES O=C[C@@H](O)[C@@H](O)[C@H](O)[C@H](O)C(=O)[O-]
- (1,4-beta-D-Mannuronate)n (MNXM1100199; sabiorkM:31119)

The same reaction in each source database:
- SABIO-RK: (1,4-beta-D-Mannuronate)n = D-Mannuronate + (1,4-beta-D-Mannuronate)n-1

Names: oligo-alginate lyase
EC numbers: 4.2.2.26 (oligo-alginate lyase)
Source identifiers: SABIO-RK 15080
MetaNetX MNXR172858
